Reaction: NAD+ + Cortisol <-> NADH + H+ + Cortisone (SABIO-RK)

Felis silvestris catus: 11beta-hydroxysteroid dehydrogenase (EC 1.1.1.146). Source: Characterisation of 11 beta-hydroxysteroid dehydrogenases in feline kidney and liver (PMID 14732482).
  - NAD+ + Cortisol => NADH + Cortisone + H+; tissue kidney; pH 7.4, 37 °C; Vmax 1.233e-09 ± 5e-11 mol s^-1 g^-1, Km(Cortisol) 1.84e-07 ± 2.4e-08 M, concentration(NAD+) 0.004 M, concentration(unknown compound) 0.08 mg/ml, concentration(Cortisol) 3e-08 to 1.5e-06 M
Homo sapiens: With NAD(+) or NADP(+) as acceptor (EC 1.1.1), HSD11B2 (P80365). Source: Impaired protein stability of 11beta-hydroxysteroid dehydrogenase type 2: a novel mechanism of apparent mineralocorticoid excess (PMID 17314322).
  - Cortisol + NAD+ => Cortisone + NADH + H+; recombinant; 37 °C; concentration(Cortisol) 5e-08 to 2e-06 M, Km(Cortisol) 7.85e-07 ± 1.53e-07 M, Vmax 1.842e-08 ± 6.667e-10 mol s^-1 g^-1
  - NAD+ + Cortisol => Cortisone + NADH + H+
Homo sapiens: With NAD(+) or NADP(+) as acceptor (EC 1.1.1), HSD11B2 (P80365). Source: Human placental 11 beta-hydroxysteroid dehydrogenase: evidence for and partial purification of a distinct NAD-dependent isoform (PMID 8504762).
  - NAD+ + Cortisol => Cortisone + NADH + H+; tissue placenta; rate law Michaelis-Menten; pH 7.5, 37 °C; Km(Cortisol) 5.4e-08 ± 1.4e-08 M, Vmax 4.167e-07 M s^-1 g^-1, concentration(NAD+) 0.0004 M
Homo sapiens: 11beta-hydroxysteroid dehydrogenase (EC 1.1.1.146). Source: A rapid screening assay for inhibitors of 11beta-hydroxysteroid dehydrogenases (11beta-HSD): flavanone selectively inhibits 11beta-HSD1 reductase activity (PMID 14654249).
  - Cortisol + NAD+ => Cortisone + H+ + NADH; tissue HEK-293 cell; rate law Michaelis-Menten; pH 7.4, 37 °C; Vmax 3.611e-10 ± 5.556e-11 mol s^-1 g^-1, Km(Cortisol) 1.95e-07 ± 1.6e-08 M, concentration(NAD+) 0.0004 M, concentration(Cortisol) 0 to 1.6e-06 M
  - NAD+ + Cortisol => NADH + Cortisone + H+; tissue HEK-293 cell; rate law Michaelis-Menten; pH 7.4, 37 °C; concentration(Cortisol) 0 to 1.6e-06 M, Vmax 8.056e-10 ± 1.111e-10 mol s^-1 g^-1, concentration(NAD+) 0.0004 M, Km(Cortisol) 2e-07 ± 2.9e-08 M
  - Cortisol + NAD+ => H+ + Cortisone + NADH; tissue HEK-293 cell; inhibited by Glycyrrhetinate
  - Cortisol + NAD+ => Cortisone + NADH + H+; tissue HEK-293 cell; inhibited by Abietate
  - NAD+ + Cortisol => Cortisone + H+ + NADH; tissue HEK-293 cell; inhibited by Zearalenone
  - Cortisol + NAD+ => H+ + Cortisone + NADH; tissue HEK-293 cell; inhibited by Fusidic acid
  - Cortisol + NAD+ => NADH + H+ + Cortisone; tissue HEK-293 cell; inhibited by 4-tert-Octylphenol
  - NAD+ + Cortisol => Cortisone + H+ + NADH; tissue HEK-293 cell; inhibited by 4-n-Nonylphenol
  - Cortisol + NAD+ => Cortisone + H+ + NADH; tissue HEK-293 cell; inhibited by Bisphenol A
  - NAD+ + Cortisol => NADH + Cortisone + H+; tissue HEK-293 cell; inhibited by Endosulfan
  - Cortisol + NAD+ => Cortisone + H+ + NADH; tissue HEK-293 cell; inhibited by Diethyldithiocarbamate
Homo sapiens: 11beta-hydroxysteroid dehydrogenase (EC 1.1.1.146), HSD11B1 (P28845). Source: A rapid screening assay for inhibitors of 11beta-hydroxysteroid dehydrogenases (11beta-HSD): flavanone selectively inhibits 11beta-HSD1 reductase activity (PMID 14654249).
  - NAD+ + Cortisol => Cortisone + NADH + H+; tissue HEK-293 cell; rate law Michaelis-Menten; pH 7.4, 37 °C; concentration(NAD+) 0.0004 M, Km(Cortisol) 4.53e-07 ± 1e-08 M, Vmax 5.278e-10 ± 2.778e-11 mol s^-1 g^-1, concentration(Cortisol) 0 to 1.6e-06 M
  - NAD+ + Cortisol => H+ + Cortisone + NADH; tissue HEK-293 cell; rate law Michaelis-Menten; pH 7.4, 37 °C; concentration(Cortisol) 0 to 1.6e-06 M, Vmax 4.444e-10 ± 5.556e-11 mol s^-1 g^-1, concentration(NAD+) 0.0004 M, Km(Cortisol) 3.83e-07 ± 8e-09 M
  - Cortisol + NAD+ => NADH + H+ + Cortisone; tissue HEK-293 cell; inhibited by Dibenzoylmethane
  - Cortisol + NAD+ => H+ + NADH + Cortisone; tissue HEK-293 cell; inhibited by 2,2'-Dihydroxybiphenyl
  - Cortisol + NAD+ => Cortisone + NADH + H+; tissue HEK-293 cell; inhibited by 4-n-Nonylphenol
  - NAD+ + Cortisol => NADH + Cortisone + H+; tissue HEK-293 cell; inhibited by 4-tert-Octylphenol
  - Cortisol + NAD+ => Cortisone + NADH + H+; tissue HEK-293 cell; inhibited by Zearalenone
  - NAD+ + Cortisol => Cortisone + H+ + NADH; tissue HEK-293 cell; inhibited by Abietate
  - NAD+ + Cortisol => H+ + Cortisone + NADH; tissue HEK-293 cell; inhibited by Glycyrrhetinate
Homo sapiens: 3(or 17)beta-hydroxysteroid dehydrogenase (EC 1.1.1.51), HSD17B10 (Q99714). Source: Human brain short chain L-3-hydroxyacyl coenzyme A dehydrogenase is a single-domain multifunctional enzyme. Characterization of a novel 17beta-hydroxysteroid dehydrogenase (PMID 10329704).
  - NAD+ + Cortisol => NADH + Cortisone + H+; tissue brain
  - Cortisone + H+ + NADH => Cortisol + NAD+; tissue brain